Lessons from characterization and treatment of the inflammatory syndromes
Lessons from characterization and treatment of the inflammatory syndromes. Ivona Aksentijevich, et al. Curr Opin Rheumatol. ;29(2):187-194. PMC5823535, F1

The canonical NF-κB pathway is regulated both by K63 (Lys63)-linked and linear (Met1)-linked ubiquitin chains. RIPK1 is the central adaptor for assembly of the TNFR1 receptor-signaling complex and is a predominant target for ubiquitination by K63 and linear ubiquitin chains. Polyubiquitylated RIPK1 mediates recruitment of IKK complex that is also target for ubiquitination. The activated IKK complex phosphorylates inhibitor of κB (IκB) and targets IκB for ubiquitin–proteasome system (UPS)-mediated degradation. A20 and OTULIN negatively regulate NF-κB signaling, by cleaving K63 and linear UB chains from target molecules, RIPK1 and IKK. Decreased expression of mutant A20 or OTULIN proteins will lead to activation of the NF-κB pathway and increased expression of proinflammatory transcripts in immune cells. The NLRP3 inflammasome is also negatively regulated by A20 [,].TNF receptor 1 (TNFR1); TNFR1-associated death domain protein (TRADD); the death domain-containing protein kinase receptor-interacting protein1 (RIPK1); NACHT, LRR and PYD domains-containing protein 3 (NLRP3).

Automatic matches of the figure's words to Homo sapiens gene names (unchecked): TNF, TRADD, TRAF2, RIPK1, OTULIN, NLRP3
